Organism: Homo sapiens

Regulation collected from pathway and interaction resources:
- MAFB (Transcription factor MafB) represses transcription of [this gene product] [TransmiR; PMID 27542202]
- NFKB1 (Nuclear factor NF-kappa-B p105 subunit) represses transcription of [this gene product] [TransmiR; PMID 23717581]
- STAT4 (Signal transducer and activator of transcription 4) represses transcription of [this gene product] [TransmiR; PMID 27542202]
- TP53 (Cellular tumor antigen p53) induces transcription of [this gene product] [TransmiR; PMID 24469051]

Target: hsa-miR-506-5p
Identifier: MIMAT0022701